Niemann-Pick C2 protein
KEGG ortholog K13443
Symbol: NPC2

## Pathways
Lysosome (map04142)
Cholesterol metabolism (map04979)

## Diseases
Niemann-Pick disease type C (H00136)

## Functional classification
KEGG Orthology (KO) > Brite Hierarchies > Protein families: signaling and cellular processes > Transporters
Transporters > Other transporters > Electrochemical potential-driven transporters

## Genes in model organisms
Homo sapiens (human): NPC2
Mus musculus (house mouse): Npc2
Drosophila melanogaster (fruit fly): Npc2g, Npc2h, Npc2e, Npc2b, Npc2c, Npc2a
Caenorhabditis elegans (nematode): heh-1
Rattus norvegicus (rat): Npc2
Danio rerio (zebrafish): npc2.1, npc2.2

## Cross-references
GO: 0120020
TC: 2.A.6.6

## References
Subramanian K and Balch WE. NPC1/NPC2 function as a tag team duo to mobilize cholesterol. Proc Natl Acad Sci U S A 105:15223-4 (2008) doi:10.1073/pnas.0808256105
Storch J and Xu Z. Niemann-Pick C2 (NPC2) and intracellular cholesterol trafficking. Biochim Biophys Acta 1791:671-8 (2009) doi:10.1016/j.bbalip.2009.02.001
Vance JE and Peake KB. Function of the Niemann-Pick type C proteins and their bypass by cyclodextrin. Curr Opin Lipidol 22:204-9 (2011) doi:10.1097/MOL.0b013e3283453e69
